Curated chemical-gene interactions, Comparative Toxicogenomics Database (part 71 of 72)
Organism: Homo sapiens

- sulforaphane metabolite inhibits the reaction [[Tobacco Smoke Pollution co-treated with the compound] results in increased positive regulation of reactive oxygen species biosynthetic process], in Bronchi, Epithelial Cells, Cell Line, Transformed (PMID 32387680)
- [Tobacco Smoke Pollution co-treated with the compound] results in increased positive regulation of reactive oxygen species biosynthetic process, in Bronchi, Epithelial Cells, Cell Line, Transformed (PMID 32387680)
- [Vitamin B 6 co-treated with Vitamin B 12 co-treated with Folic Acid] inhibits the reaction [[Air Pollutants results in increased abundance of the compound] which results in increased positive regulation of reactive oxygen species biosynthetic process], in Kidney, Kidney Tubules, Proximal, Cell Line (PMID 37263574)
- the compound affects positive regulation of reactive oxygen species metabolic process, in Brain, Microvessels, Endothelial Cells, Cells, Cultured (PMID 23542817)
- the compound results in increased positive regulation of response to endoplasmic reticulum stress, in Neural Stem Cells, Cell Line, Tumor (PMID 34813867)
- [Air Pollutants results in increased abundance of the compound] which results in decreased positive regulation of somatic stem cell population maintenance, in Blood, Endothelial Progenitor Cells (PMID 27311922)
- Acetylcysteine inhibits the reaction [[Vehicle Emissions results in increased abundance of the compound] which results in increased positive regulation of superoxide anion generation], in Human Umbilical Vein Endothelial Cells, Cells, Cultured, Mitochondria (PMID 28013216)
- [Vehicle Emissions results in increased abundance of the compound] which results in increased positive regulation of superoxide anion generation, in Human Umbilical Vein Endothelial Cells, Cells, Cultured, Mitochondria (PMID 28013216)
- the compound results in increased positive regulation of telomerase activity, in Leukocytes, Mononuclear, Cells, Cultured (PMID 29860068)
- the compound affects positive regulation of telomere maintenance via telomere lengthening, in Leukocytes (PMID 21169126)
- [the compound results in increased positive regulation of tumor necrosis factor production] which results in increased secretion of TNF protein, in Lymphocytes (PMID 29202419)
- [the compound results in increased positive regulation of type II interferon production] which results in increased secretion of IFNG protein, in Lymphocytes (PMID 29202419)
- [Acetylcysteine co-treated with Ascorbic Acid] promotes the reaction [[Vehicle Emissions results in increased abundance of the compound] which results in increased positive regulation of vasoconstriction], in Brachial Artery (PMID 26599707)
- AGTR1 gene SNP affects the reaction [[Vehicle Emissions results in increased abundance of the compound] which results in increased positive regulation of vasoconstriction], in Brachial Artery (PMID 26599707)
- TRPV1 gene SNP affects the reaction [[Vehicle Emissions results in increased abundance of the compound] which results in increased positive regulation of vasoconstriction], in Brachial Artery (PMID 26599707)
- [Vehicle Emissions results in increased abundance of the compound] which results in increased positive regulation of vasoconstriction, in Brachial Artery (PMID 26599707)
- the compound results in increased production of molecular mediator involved in inflammatory response, in Plasma (PMID 17182639)
- the compound results in decreased prostaglandin-endoperoxide synthase activity, in Neurons, Cell Line, Tumor (PMID 34718062)
- the compound affects prostaglandin metabolic process, in HaCaT Cells (PMID 39547318)
- [the compound affects prostaglandin metabolic process] which results in increased abundance of Dinoprostone, in HaCaT Cells (PMID 39547318)
- the compound affects prostaglandin secretion, in Bronchi, Epithelial Cells, Cell Line, Transformed (PMID 31884678)
- [the compound affects prostaglandin secretion] which results in increased secretion of Dinoprostone, in Bronchi, Epithelial Cells, Cell Line, Transformed (PMID 31884678)
- [[Air Pollutants results in increased abundance of the compound] which co-treated with lipopolysaccharide, Escherichia coli O111 B4] results in increased protein-containing complex assembly, in THP-1 Cells (PMID 38698414)
- the compound results in decreased protein dephosphorylation, in Lung, Epithelial Cells, Cells, Cultured (PMID 18926838)
- Acetylcysteine inhibits the reaction [[[Vehicle Emissions results in increased abundance of the compound] which results in increased protein import into nucleus] which affects the localization of AHR protein], in Keratinocytes, Cell Line, Cell Nucleus (PMID 31551408)
- [Air Pollutants results in increased abundance of the compound] which results in increased protein import into nucleus, in Turbinates, Fibroblasts, Cells, Cultured (PMID 30758914)
- [Air Pollutants results in increased abundance of the compound] which results in increased protein import into nucleus, in Bronchi, Epithelial Cells, Cell Line (PMID 26419736)
- [[Air Pollutants results in increased abundance of the compound] which results in increased protein import into nucleus] which results in increased import of NFE2L2 protein, in Turbinates, Fibroblasts, Cells, Cultured (PMID 30758914)
- [[Air Pollutants results in increased abundance of the compound] which results in increased protein import into nucleus] which results in increased import of NFE2L2 protein, in Bronchi, Epithelial Cells, Cell Line (PMID 26419736)
- Oleic Acid inhibits the reaction [[the compound affects protein import into nucleus] which results in increased import of AHR protein], in HaCaT Cells (PMID 38456238)
- Oleic Acid inhibits the reaction [[the compound affects protein import into nucleus] which results in increased import of RELA protein], in HaCaT Cells (PMID 38456238)
- the compound affects protein import into nucleus, in Turbinates, Fibroblasts, Cells, Cultured (PMID 29979839)
- the compound affects protein import into nucleus, in HaCaT Cells (PMID 38456238)
- [the compound affects protein import into nucleus] which results in increased import of AHR protein, in HaCaT Cells (PMID 38456238)
- [the compound affects protein import into nucleus] which results in increased import of RELA protein, in HaCaT Cells (PMID 38456238)
- [the compound affects protein import into nucleus] which results in increased transport of NFKB1 protein, in Turbinates, Fibroblasts, Cells, Cultured (PMID 29979839)
- [the compound results in increased abundance of Iron] which results in increased protein import into nucleus, in Bronchi, Epithelial Cells, Cell Line (PMID 26419736)
- [[the compound results in increased abundance of Iron] which results in increased protein import into nucleus] which results in increased import of NFE2L2 protein, in Bronchi, Epithelial Cells, Cell Line (PMID 26419736)
- the compound results in increased protein import into nucleus, in Aorta, Endothelial Cells, Cells, Cultured (PMID 21652769)
- [the compound results in increased protein import into nucleus] which results in increased transport of AHR protein, in Aorta, Endothelial Cells, Cells, Cultured (PMID 21652769)
- Thioctic Acid promotes the reaction [[[Air Pollutants results in increased abundance of the compound] which results in increased protein import into nucleus] which results in increased import of NFE2L2 protein], in Turbinates, Fibroblasts, Cells, Cultured (PMID 30758914)
- [Vehicle Emissions results in increased abundance of the compound] which results in increased protein import into nucleus, in Keratinocytes, Cell Line, Cytosol (PMID 31551408)
- [Vehicle Emissions results in increased abundance of the compound] which results in increased protein import into nucleus, in Foreskin, Epidermis, Keratinocytes, Cells, Cultured, Cytosol (PMID 31551408)
- [[Vehicle Emissions results in increased abundance of the compound] which results in increased protein import into nucleus] which affects the localization of AHR protein, in Keratinocytes, Cell Line, Cell Nucleus (PMID 31551408)
- [[Vehicle Emissions results in increased abundance of the compound] which results in increased protein import into nucleus] which affects the localization of AHR protein, in Foreskin, Epidermis, Keratinocytes, Cells, Cultured, Cell Nucleus (PMID 31551408)
- naringenin inhibits the reaction [[[Vehicle Emissions results in increased abundance of the compound] which results in decreased protein insertion into plasma membrane] which affects the localization of CFTR protein], in Lung, Cell Line, Tumor (PMID 31301536)
- Roflumilast inhibits the reaction [[[Vehicle Emissions results in increased abundance of the compound] which results in decreased protein insertion into plasma membrane] which affects the localization of CFTR protein], in Lung, Cell Line, Tumor (PMID 31301536)
- [Vehicle Emissions results in increased abundance of the compound] which results in decreased protein insertion into plasma membrane, in Lung, Cell Line, Tumor (PMID 31301536)
- [[Vehicle Emissions results in increased abundance of the compound] which results in decreased protein insertion into plasma membrane] which affects the localization of CFTR protein, in Lung, Cell Line, Tumor (PMID 31301536)
- the compound results in increased protein lipidation involved in autophagosome assembly, in Hepatocytes, Cell Line (PMID 29176715)
- the compound results in increased protein oxidation, in Keratinocytes, Cell Line (PMID 29103985)
- the compound results in increased protein oxidation, in Caco-2 Cells (PMID 21658250)
- [the compound results in increased protein oxidation] which affects tubulin complex, in Caco-2 Cells (PMID 21658250)
- naringenin inhibits the reaction [[Vehicle Emissions results in increased abundance of the compound] which results in increased protein secretion], in Lung, Cell Line, Tumor (PMID 31301536)
- [Vehicle Emissions results in increased abundance of the compound] which results in increased protein secretion, in Lung, Cell Line, Tumor (PMID 31301536)
- the compound results in decreased protein tyrosine phosphatase activity, in Lung, Epithelial Cells, Cells, Cultured (PMID 18926838)
- Acetylcysteine inhibits the reaction [Glucose promotes the reaction [the compound results in increased reactive oxygen species biosynthetic process]], in U937 Cells (PMID 26179980)
- Acetylcysteine inhibits the reaction [the compound results in increased reactive oxygen species biosynthetic process], in Bronchi, Epithelial Cells (PMID 25673499)
- Acetylcysteine inhibits the reaction [the compound results in increased reactive oxygen species biosynthetic process], in Human Umbilical Vein Endothelial Cells, Cell Line (PMID 25876056)
- Acetylcysteine inhibits the reaction [the compound results in increased reactive oxygen species biosynthetic process], in A549 Cells (PMID 31449845)
- Acetylcysteine inhibits the reaction [the compound results in increased reactive oxygen species biosynthetic process], in Nose, Cell Line, Intracellular Space (PMID 29235125)
- Acetylcysteine inhibits the reaction [[Peanut Oil results in increased abundance of the compound] which results in decreased reactive oxygen species biosynthetic process], in Human Umbilical Vein Endothelial Cells, Mitochondria (PMID 30878009)
- Acetylcysteine inhibits the reaction [[Peanut Oil results in increased abundance of the compound] which results in decreased reactive oxygen species biosynthetic process], in Human Umbilical Vein Endothelial Cells, Intracellular Space (PMID 30878009)
- Acetylcysteine inhibits the reaction [[Vehicle Emissions results in increased abundance of the compound] which results in increased reactive oxygen species biosynthetic process], in Keratinocytes, Cell Line, Intracellular Space (PMID 31551408)
- Acetylcysteine inhibits the reaction [[Vehicle Emissions results in increased abundance of the compound] which results in increased reactive oxygen species biosynthetic process], in Foreskin, Epidermis, Keratinocytes, Cells, Cultured, Intracellular Space (PMID 31551408)
- AHR protein affects the reaction [[Vehicle Emissions results in increased abundance of the compound] which results in increased reactive oxygen species biosynthetic process], in Keratinocytes, Cell Line, Intracellular Space (PMID 31551408)
- AHR protein affects the reaction [[Vehicle Emissions results in increased abundance of the compound] which results in increased reactive oxygen species biosynthetic process], in Foreskin, Epidermis, Keratinocytes, Cells, Cultured, Intracellular Space (PMID 31551408)
- [Air Pollutants results in increased abundance of the compound] which results in increased reactive oxygen species biosynthetic process, in Turbinates, Fibroblasts, Cells, Cultured (PMID 30758914)
- [Air Pollutants results in increased abundance of the compound] which results in increased reactive oxygen species biosynthetic process, in Bronchi, Epithelial Cells, Cell Line, Mitochondria (PMID 30278417)
- [Air Pollutants results in increased abundance of the compound] which results in increased reactive oxygen species biosynthetic process, in Bronchi, Epithelial Cells, Cell Line, Intracellular Space (PMID 26382838, 29753072)
- [Air Pollutants results in increased abundance of the compound] which results in increased reactive oxygen species biosynthetic process, in Keratinocytes, Cells, Cultured (PMID 29731195)
- [Air Pollutants results in increased abundance of the compound] which results in increased reactive oxygen species biosynthetic process, in Bronchi, Epithelial Cells, Cell Line (PMID 26419736)
- ARG2 protein affects the reaction [the compound results in increased reactive oxygen species biosynthetic process], in Bronchi, Epithelial Cells, Cell Line (PMID 26989813)
- brusatol inhibits the reaction [Thioctic Acid inhibits the reaction [[Air Pollutants results in increased abundance of the compound] which results in increased reactive oxygen species biosynthetic process]], in Turbinates, Fibroblasts, Cells, Cultured (PMID 30758914)
- Butylated Hydroxyanisole inhibits the reaction [the compound results in increased reactive oxygen species biosynthetic process], in Brain, Cell Line, Tumor (PMID 36007723)
- CAT protein inhibits the reaction [Glucose promotes the reaction [the compound results in increased reactive oxygen species biosynthetic process]], in U937 Cells (PMID 26179980)
- CAT protein inhibits the reaction [the compound results in increased reactive oxygen species biosynthetic process], in A549 Cells (PMID 25983017)
- Curcumin inhibits the reaction [the compound results in increased reactive oxygen species biosynthetic process], in Lung, Epithelial Cells, Cell Line (PMID 22273695)
- Curcumin inhibits the reaction [the compound results in increased reactive oxygen species biosynthetic process], in MCF-7 Cells (PMID 22273695)
- Deferoxamine inhibits the reaction [the compound results in increased reactive oxygen species biosynthetic process], in Bronchi, Epithelial Cells (PMID 25673499)
- Deferoxamine inhibits the reaction [the compound results in increased reactive oxygen species biosynthetic process], in Lung, Cell Line (PMID 26838041)
- dorsomorphin promotes the reaction [[Air Pollutants results in increased abundance of the compound] which results in increased reactive oxygen species biosynthetic process], in Bronchi, Epithelial Cells, Cell Line, Intracellular Space (PMID 29753072)
- epigallocatechin gallate inhibits the reaction [the compound results in increased reactive oxygen species biosynthetic process], in Dermis, Fibroblasts, Cells, Cultured, Intracellular Space (PMID 31252129)
- Fish Oils inhibits the reaction [[Vehicle Emissions results in increased abundance of the compound] which results in increased reactive oxygen species biosynthetic process], in Keratinocytes, Cell Line (PMID 30669248)
- Glucose promotes the reaction [the compound results in increased reactive oxygen species biosynthetic process], in U937 Cells (PMID 26179980)
- Iron affects the reaction [the compound results in increased reactive oxygen species biosynthetic process], in Bronchi, Epithelial Cells (PMID 25673499)
- the compound analog results in increased reactive oxygen species biosynthetic process, in A549 Cells (PMID 23943255)
- [the compound results in increased abundance of Iron] which results in increased reactive oxygen species biosynthetic process, in Bronchi, Epithelial Cells, Cell Line (PMID 26419736)
- the compound results in increased reactive oxygen species biosynthetic process, in Bronchi, Epithelial Cells (PMID 25673499)
- the compound results in increased reactive oxygen species biosynthetic process, in Hep G2 Cells (PMID 24139157)
- the compound results in increased reactive oxygen species biosynthetic process, in Lung, Cell Line, Tumor (PMID 21233593)
- the compound results in increased reactive oxygen species biosynthetic process, in Lung, Epithelial Cells, Cell Line (PMID 22273695)
- the compound results in increased reactive oxygen species biosynthetic process, in MCF-7 Cells (PMID 22273695)
- the compound results in increased reactive oxygen species biosynthetic process, in Lung, Cell Line (PMID 26838041)
- the compound results in increased reactive oxygen species biosynthetic process, in Neurons, Cell Line, Tumor (PMID 28153600)
- the compound results in increased reactive oxygen species biosynthetic process, in A549 Cells (PMID 25983017, 31449845)
- the compound results in increased reactive oxygen species biosynthetic process, in Human Umbilical Vein Endothelial Cells (PMID 23148895)
- the compound results in increased reactive oxygen species biosynthetic process, in Bronchi, Epithelial Cells, Cell Line (PMID 26942697, 26989813)
- the compound results in increased reactive oxygen species biosynthetic process, in Human Umbilical Vein Endothelial Cells, Cells, Cultured (PMID 29108743)
- the compound results in increased reactive oxygen species biosynthetic process, in U937 Cells (PMID 26179980)
- the compound results in increased reactive oxygen species biosynthetic process, in Human Umbilical Vein Endothelial Cells, Cell Line (PMID 25876056)
- the compound results in increased reactive oxygen species biosynthetic process, in Nose, Cell Line, Intracellular Space (PMID 29235125)
- the compound results in increased reactive oxygen species biosynthetic process, in Dermis, Fibroblasts, Cells, Cultured, Intracellular Space (PMID 31252129)
- the compound results in increased reactive oxygen species biosynthetic process, in Brain, Cell Line, Tumor (PMID 36007723)
- [Peanut Oil results in increased abundance of the compound] which results in decreased reactive oxygen species biosynthetic process, in Human Umbilical Vein Endothelial Cells, Mitochondria (PMID 30878009)
- [Peanut Oil results in increased abundance of the compound] which results in decreased reactive oxygen species biosynthetic process, in Human Umbilical Vein Endothelial Cells, Intracellular Space (PMID 30878009)
- Thioctic Acid inhibits the reaction [[Air Pollutants results in increased abundance of the compound] which results in increased reactive oxygen species biosynthetic process], in Turbinates, Fibroblasts, Cells, Cultured (PMID 30758914)
- [Vehicle Emissions results in increased abundance of the compound] which results in increased reactive oxygen species biosynthetic process, in Keratinocytes, Cell Line, Intracellular Space (PMID 31551408)
- [Vehicle Emissions results in increased abundance of the compound] which results in increased reactive oxygen species biosynthetic process, in Foreskin, Epidermis, Keratinocytes, Cells, Cultured, Intracellular Space (PMID 31551408)
- [Vehicle Emissions results in increased abundance of the compound] which results in increased reactive oxygen species biosynthetic process, in Keratinocytes, Cell Line (PMID 30669248)
- [Vehicle Emissions results in increased abundance of the compound] which results in increased reactive oxygen species biosynthetic process, in Neurons, Cell Line, Tumor, Intracellular Space (PMID 31099309)
- 1,2-bis(2-aminophenoxy)ethane-N,N,N',N'-tetraacetic acid inhibits the reaction [[the compound affects reactive oxygen species metabolic process] which results in increased abundance of Reactive Oxygen Species], in HaCaT Cells (PMID 32922182)
- 3-methyladenine inhibits the reaction [[the compound affects reactive oxygen species metabolic process] which results in increased abundance of Reactive Oxygen Species], in Bronchi, Epithelial Cells, Cell Line (PMID 29781141)
- Acetylcysteine inhibits the reaction [[the compound affects reactive oxygen species metabolic process] which results in increased abundance of Reactive Oxygen Species], in Embryonic Stem Cells, Cell Line, Intracellular Space (PMID 32745510)
- Acetylcysteine inhibits the reaction [the compound analog results in increased reactive oxygen species metabolic process], in Bronchi, Epithelial Cells, Cell Line (PMID 12730081)
- Acetylcysteine inhibits the reaction [the compound results in increased reactive oxygen species metabolic process], in Pulmonary Alveoli, Epithelial Cells, Cell Line (PMID 17449795)
- Acetylcysteine inhibits the reaction [the compound results in increased reactive oxygen species metabolic process], in Lung, Epithelial Cells, Cell Line, Tumor (PMID 16076765)
- [Air Pollutants results in increased abundance of the compound] which affects reactive oxygen species metabolic process, in A549 Cells, Extracellular Fluid (PMID 33007542)
- [[Air Pollutants results in increased abundance of the compound] which affects reactive oxygen species metabolic process] which results in decreased abundance of Reactive Oxygen Species, in A549 Cells, Extracellular Fluid (PMID 33007542)
- [Air Pollutants results in increased abundance of the compound] which results in increased reactive oxygen species metabolic process, in Bronchi, Epithelial Cells, Cell Line (PMID 35795853)
- [[Air Pollutants results in increased abundance of the compound] which results in increased reactive oxygen species metabolic process] which results in increased abundance of Reactive Oxygen Species, in Bronchi, Epithelial Cells, Cell Line (PMID 35795853)
- caffeic acid phenethyl ester inhibits the reaction [the compound results in increased reactive oxygen species metabolic process], in Ear, Middle, Epithelial Cells, Cells, Cultured (PMID 24224404)
- CAT protein inhibits the reaction [the compound analog results in increased reactive oxygen species metabolic process], in Bronchi, Epithelial Cells, Cell Line (PMID 12730081)
- dieckol inhibits the reaction [[the compound affects reactive oxygen species metabolic process] which results in increased abundance of Reactive Oxygen Species], in Dermis, Fibroblasts, Cell Line, Intracellular Space (PMID 33164846)
- diphlorethohydroxycarmalol inhibits the reaction [[the compound affects reactive oxygen species metabolic process] which results in increased abundance of Reactive Oxygen Species], in Dermis, Fibroblasts, Cells, Cultured, Intracellular Space (PMID 32111060)
- [Ethidium co-treated with Uridine] inhibits the reaction [[the compound affects reactive oxygen species metabolic process] which results in increased abundance of Reactive Oxygen Species], in Caco-2 Cells, Mitochondria (PMID 21658250)
- EUK-134 inhibits the reaction [[the compound affects reactive oxygen species metabolic process] which results in increased abundance of Reactive Oxygen Species], in Caco-2 Cells, Mitochondria (PMID 21658250)
- necrostatin-1 inhibits the reaction [[the compound affects reactive oxygen species metabolic process] which results in increased abundance of Reactive Oxygen Species], in Cornea, Epithelial Cells, Intracellular Space (PMID 35247514)
- NFE2L2 protein inhibits the reaction [[the compound affects reactive oxygen species metabolic process] which results in increased abundance of Reactive Oxygen Species], in Cornea, Epithelial Cells, Cell Line (PMID 36786954)
- NFE2L2 protein inhibits the reaction [[the compound affects reactive oxygen species metabolic process] which results in increased abundance of Superoxides], in Cornea, Epithelial Cells, Cell Line, Mitochondria (PMID 36786954)
- NOX4 mutant form inhibits the reaction [the compound results in increased reactive oxygen species metabolic process], in Pulmonary Alveoli, Epithelial Cells, Cell Line (PMID 17449795)
- Oleic Acid inhibits the reaction [[the compound results in increased reactive oxygen species metabolic process] which results in increased abundance of Reactive Oxygen Species], in HaCaT Cells, Intracellular Space (PMID 38456238)
- the compound affects reactive oxygen species metabolic process, in Lung, Epithelial Cells, Cell Line (PMID 23201440)
- the compound affects reactive oxygen species metabolic process, in Blood (PMID 29114965)
- the compound affects reactive oxygen species metabolic process, in Caco-2 Cells, Mitochondria (PMID 21658250)
- the compound affects reactive oxygen species metabolic process, in Myocytes, Cardiac, Cell Line, Transformed (PMID 30986742)
- the compound affects reactive oxygen species metabolic process, in Embryonic Stem Cells, Cell Line, Intracellular Space (PMID 32745510)
- the compound affects reactive oxygen species metabolic process, in Dermis, Fibroblasts, Cell Line, Intracellular Space (PMID 33164846)
- the compound affects reactive oxygen species metabolic process, in Neurons, Cell Line, Tumor (PMID 34718062)
- the compound affects reactive oxygen species metabolic process, in Cornea, Epithelial Cells, Intracellular Space (PMID 35247514)
- the compound affects reactive oxygen species metabolic process, in Hair Follicle, Cells, Cultured, Intracellular Space (PMID 33911773)
- the compound affects reactive oxygen species metabolic process, in HaCaT Cells (PMID 32922182)
- the compound affects reactive oxygen species metabolic process, in Dermis, Fibroblasts, Cells, Cultured, Intracellular Space (PMID 32111060)
- the compound affects reactive oxygen species metabolic process, in Cornea, Epithelial Cells, Cell Line (PMID 36786954)
- the compound affects reactive oxygen species metabolic process, in Cornea, Epithelial Cells, Cell Line, Mitochondria (PMID 36786954)
- the compound affects reactive oxygen species metabolic process, in B-Lymphocytes, Cell Line (PMID 23567252)
- the compound affects reactive oxygen species metabolic process, in A549 Cells (PMID 23567252)
- the compound affects reactive oxygen species metabolic process, in Human Umbilical Vein Endothelial Cells, Cell Line, Transformed (PMID 20554636)
- [the compound affects reactive oxygen species metabolic process] which results in increased abundance of Reactive Oxygen Species, in Caco-2 Cells, Mitochondria (PMID 21658250)
- [the compound affects reactive oxygen species metabolic process] which results in increased abundance of Reactive Oxygen Species, in Myocytes, Cardiac, Cell Line, Transformed (PMID 30986742)
- [the compound affects reactive oxygen species metabolic process] which results in increased abundance of Reactive Oxygen Species, in Embryonic Stem Cells, Cell Line, Intracellular Space (PMID 32745510)
- [the compound affects reactive oxygen species metabolic process] which results in increased abundance of Reactive Oxygen Species, in Dermis, Fibroblasts, Cell Line, Intracellular Space (PMID 33164846)
- [the compound affects reactive oxygen species metabolic process] which results in increased abundance of Reactive Oxygen Species, in Neurons, Cell Line, Tumor (PMID 34718062)
- [the compound affects reactive oxygen species metabolic process] which results in increased abundance of Reactive Oxygen Species, in Cornea, Epithelial Cells, Intracellular Space (PMID 35247514)
- [the compound affects reactive oxygen species metabolic process] which results in increased abundance of Reactive Oxygen Species, in Hair Follicle, Cells, Cultured, Intracellular Space (PMID 33911773)
- [the compound affects reactive oxygen species metabolic process] which results in increased abundance of Reactive Oxygen Species, in HaCaT Cells (PMID 32922182)
- [the compound affects reactive oxygen species metabolic process] which results in increased abundance of Reactive Oxygen Species, in Bronchi, Epithelial Cells, Cell Line (PMID 29781141)
- [the compound affects reactive oxygen species metabolic process] which results in increased abundance of Reactive Oxygen Species, in Cornea, Epithelial Cells, Cell Line (PMID 36786954)
- [the compound affects reactive oxygen species metabolic process] which results in increased abundance of Reactive Oxygen Species, in B-Lymphocytes, Cell Line (PMID 23567252)
- [the compound affects reactive oxygen species metabolic process] which results in increased abundance of Reactive Oxygen Species, in A549 Cells (PMID 23567252)
- [the compound affects reactive oxygen species metabolic process] which results in increased abundance of Reactive Oxygen Species, in Human Umbilical Vein Endothelial Cells, Cell Line, Transformed (PMID 20554636)
- [the compound affects reactive oxygen species metabolic process] which results in increased abundance of Superoxides, in Cornea, Epithelial Cells, Cell Line, Mitochondria (PMID 36786954)
- the compound analog results in increased reactive oxygen species metabolic process, in Nasal Cavity, Cells, Cultured (PMID 12730081)
- the compound analog results in increased reactive oxygen species metabolic process, in Bronchi, Epithelial Cells, Cell Line (PMID 12730081)
- the compound analog results in increased reactive oxygen species metabolic process, in Lung, Macrophages, Cells, Cultured (PMID 35839670)
- [the compound analog results in increased reactive oxygen species metabolic process] which results in increased abundance of Reactive Oxygen Species, in Lung, Macrophages, Cells, Cultured (PMID 35839670)
- [the compound co-treated with 2-tert-butylhydroquinone] affects reactive oxygen species metabolic process, in Cornea, Epithelial Cells, Cell Line, Mitochondria (PMID 36786954)

Compound: Particulate Matter (MeSH D052638)
